2,3,5,6-tetrafluoro-4-methylbenzyl (Z)-(1RS)-cis-3-(2-chloro-3,3,3-trifluoroprop-1-enyl)-2,2-dimethylcyclopropanecarboxylate
Rattus norvegicus, Comparative Toxicogenomics Database, MeSH C489827

2,3,5,6-tetrafluoro-4-methylbenzyl (Z)-(1RS)-cis-3-(2-chloro-3,3,3-trifluoroprop-1-enyl)-2,2-dimethylcyclopropanecarboxylate affects the activity of protein:
- Scn8a (PMID 26708501)

Interactions in context:
- 2,3,5,6-tetrafluoro-4-methylbenzyl (Z)-(1RS)-cis-3-(2-chloro-3,3,3-trifluoroprop-1-enyl)-2,2-dimethylcyclopropanecarboxylate affects the reaction [SCN10A protein results in increased transport of Sodium] (PMID 16051293)
- 2,3,5,6-tetrafluoro-4-methylbenzyl (Z)-(1RS)-cis-3-(2-chloro-3,3,3-trifluoroprop-1-enyl)-2,2-dimethylcyclopropanecarboxylate affects the activity of [SCN8A protein binds to SCN1B protein binds to SCN2B protein] (PMID 21983428)
- 2,3,5,6-tetrafluoro-4-methylbenzyl (Z)-(1RS)-cis-3-(2-chloro-3,3,3-trifluoroprop-1-enyl)-2,2-dimethylcyclopropanecarboxylate affects the reaction [[SCN2B protein co-treated with SCN1B protein co-treated with SCN8A protein mutant form] results in increased transport of Sodium] (PMID 22465659)
- 2,3,5,6-tetrafluoro-4-methylbenzyl (Z)-(1RS)-cis-3-(2-chloro-3,3,3-trifluoroprop-1-enyl)-2,2-dimethylcyclopropanecarboxylate inhibits the reaction [[SCN2A protein co-treated with SCN2B protein co-treated with SCN1B protein] results in increased transport of Sodium] (PMID 19026681)
- SCN1B protein affects the reaction [2,3,5,6-tetrafluoro-4-methylbenzyl (Z)-(1RS)-cis-3-(2-chloro-3,3,3-trifluoroprop-1-enyl)-2,2-dimethylcyclopropanecarboxylate affects the activity of SCN8A protein] (PMID 26708501)

Effects on cell and tissue processes:
- [2,3,5,6-tetrafluoro-4-methylbenzyl (Z)-(1RS)-cis-3-(2-chloro-3,3,3-trifluoroprop-1-enyl)-2,2-dimethylcyclopropanecarboxylate co-treated with bifenthrin co-treated with cypermethrin co-treated with decamethrin] affects adult behavior (PMID 30009846)
- 2,3,5,6-tetrafluoro-4-methylbenzyl (Z)-(1RS)-cis-3-(2-chloro-3,3,3-trifluoroprop-1-enyl)-2,2-dimethylcyclopropanecarboxylate results in decreased negative regulation of voltage-gated sodium channel activity, in Pituitary Gland, Cell Line, Tumor (PMID 29306026)
- Limonene inhibits the reaction [2,3,5,6-tetrafluoro-4-methylbenzyl (Z)-(1RS)-cis-3-(2-chloro-3,3,3-trifluoroprop-1-enyl)-2,2-dimethylcyclopropanecarboxylate results in decreased negative regulation of voltage-gated sodium channel activity], in Pituitary Gland, Cell Line, Tumor (PMID 29306026)
- Ranolazine inhibits the reaction [2,3,5,6-tetrafluoro-4-methylbenzyl (Z)-(1RS)-cis-3-(2-chloro-3,3,3-trifluoroprop-1-enyl)-2,2-dimethylcyclopropanecarboxylate results in decreased negative regulation of voltage-gated sodium channel activity], in Pituitary Gland, Cell Line, Tumor (PMID 29306026)
- 2,3,5,6-tetrafluoro-4-methylbenzyl (Z)-(1RS)-cis-3-(2-chloro-3,3,3-trifluoroprop-1-enyl)-2,2-dimethylcyclopropanecarboxylate results in increased positive regulation of voltage-gated sodium channel activity, in Pituitary Gland, Cell Line, Tumor (PMID 29306026)
- Limonene inhibits the reaction [2,3,5,6-tetrafluoro-4-methylbenzyl (Z)-(1RS)-cis-3-(2-chloro-3,3,3-trifluoroprop-1-enyl)-2,2-dimethylcyclopropanecarboxylate results in increased positive regulation of voltage-gated sodium channel activity], in Pituitary Gland, Cell Line, Tumor (PMID 29306026)
- Ranolazine inhibits the reaction [2,3,5,6-tetrafluoro-4-methylbenzyl (Z)-(1RS)-cis-3-(2-chloro-3,3,3-trifluoroprop-1-enyl)-2,2-dimethylcyclopropanecarboxylate results in increased positive regulation of voltage-gated sodium channel activity], in Pituitary Gland, Cell Line, Tumor (PMID 29306026)
- [2,3,5,6-tetrafluoro-4-methylbenzyl (Z)-(1RS)-cis-3-(2-chloro-3,3,3-trifluoroprop-1-enyl)-2,2-dimethylcyclopropanecarboxylate co-treated with bifenthrin co-treated with cypermethrin co-treated with decamethrin] affects temperature homeostasis, in Body Regions (PMID 30009846)
- 2,3,5,6-tetrafluoro-4-methylbenzyl (Z)-(1RS)-cis-3-(2-chloro-3,3,3-trifluoroprop-1-enyl)-2,2-dimethylcyclopropanecarboxylate results in increased voltage-gated sodium channel activity, in Pituitary Gland, Cell Line, Tumor (PMID 35052766)
- sparsentan inhibits the reaction [2,3,5,6-tetrafluoro-4-methylbenzyl (Z)-(1RS)-cis-3-(2-chloro-3,3,3-trifluoroprop-1-enyl)-2,2-dimethylcyclopropanecarboxylate results in increased voltage-gated sodium channel activity], in Pituitary Gland, Cell Line, Tumor (PMID 35052766)
